superpathway of heme b biosynthesis from glycine

Source: MetaCyc pathway diagram

Processes:
1. 4 porphobilinogen + H2O => 4 ammonium + preuroporphyrinogen
   catalysed by: HMBS; HemC (inhibited by p-chloromercuribenzoate, Hg2+, I2, N-ethylmaleimide); porphobilinogen deaminase [chloroplast] (needs or is activated by dipyrromethane [chloroplast]) (inhibited by 2-bromoporphobilinogen [chloroplast], Hg2+ [chloroplast], K+ [chloroplast], Co2+ [chloroplast], Cd2+ [chloroplast], ammonia [chloroplast], Zn2+ [chloroplast], Ag+ [chloroplast], hydroxylamine [chloroplast], Na+ [chloroplast]); HemC (needs or is activated by dipyrromethane) (inhibited by PLP, sodium tetrahydridoborate)
2. preuroporphyrinogen => uroporphyrinogen-III + H2O
   catalysed by: uroporphyrinogen III synthase; HemD; uroporphyrinogen III cosynthetase (inhibited by potassium chloride, sodium chloride, ammonium chloride, sodium sulfate, Mg2+); UROS; uroporphyrinogen III synthase [chloroplast]
3. 4 H+ + uroporphyrinogen-III => 4 CO2 + coproporphyrinogen III
   catalysed by: HemE (inhibited by Hg2+, coproporphyrin III, iodoacetamide, N-ethylmaleimide, uroporphyrin III, phenylglyoxal, coproporphyrin I, uroporphyrin I, haematoporphyrin IX, porphobilinogen, Cu2+); HemE; uroporphyrinogen decarboxylase [chloroplast stroma]; uroporphyrinogen decarboxylase; UPD
4. protoporphyrinogen IX + 3 O2 => protoporphyrin IX + 3 hydrogen peroxide
   catalysed by: PPO (needs or is activated by FAD [mitochondrial inner membrane]) (inhibited by acifluorfen [mitochondrial inner membrane]); protoporphyrinogen IX oxidase isozyme II [mitochondrion] (inhibited by acifluorfen [mitochondrion]); HemJ; PPOX (inhibited by acifluorfen); HemG
5. protoporphyrin IX + Fe2+ => 2 H+ + ferroheme b
   catalysed by: YfeX; ferrochelatase; EfeB; HemH; HemH [membrane] (inhibited by heme b [membrane], iodoacetamide [membrane], diacetyl [membrane], Hg2+ [membrane], N-ethylmaleimide [membrane], copper sulfate [membrane])
6. 2 H+ + coproporphyrinogen III + O2 => 2 CO2 + protoporphyrinogen IX + 2 H2O
   catalysed by: HEMF1 [plastid]; coproporphyrinogen-III oxidase; HemF; coproporphyrinogen III oxidase; HemF (needs or is activated by Mn2+) (inhibited by protoporphyrin IX)
7. succinyl-CoA + H+ + gly => CO2 + 5-aminolevulinate + coenzyme A
   catalysed by: bifunctional 5-aminolevulinate synthase / 5-aminolevulinyl-CoA cyclase; ALAS-H; ALAS-E; HemT; HemA (needs or is activated by PLP) (inhibited by iodoacetamide, diacetyl, N-ethylmaleimide, aminomalonate, diethylpyrocarbonate, heme b)
8. 2 5-aminolevulinate => 2 H2O + porphobilinogen + H+
   catalysed by: ALADH; HemB; HemB (needs or is activated by Zn2+) (inhibited by o-phenanthroline, Mg2+); HemB (needs or is activated by ammonium, Rb+, Li+, K+) (inhibited by p-chloromercuribenzoate, heme b, PLP, Mg2+, Mn2+, pyridoxal, pyridoxamine, hydrogen cyanide, protoporphyrin IX)

Identifier: PWY-5920
